Organism: Homo sapiens

Regulation collected from pathway and interaction resources:
- HIF1A (Hypoxia-inducible factor 1-alpha) activates [this gene product] [ACSN, Wang; PMID 15059920, 7493931, 9525945]
- TP53 (Cellular tumor antigen p53) inhibits [this gene product] [ACSN, KEGG; PMID 15059920, 7493931, 9525945]
- ATM (Serine-protein kinase ATM) acts on [this gene product] [PhosphoSite, REACH, SPIKE; PMID 30799198, 17525332]
- ARNT+HIF1A complex activates [this gene product] [SPIKE; PMID 18314489]
- ESR1 (Estrogen receptor) activates [this gene product] [SPIKE; PMID 14605097]
- PTK2B (Protein-tyrosine kinase 2-beta) acts on [this gene product] [HPRD, PhosphoPoint; PMID 11007796]
- STOM (Stomatin) inhibits [this gene product] [HPRD, MPPI, SIGNOR; PMID 10562431]
- Signalling regulators without a cited paper, each activates [this gene product]: ARNT, CREBBP, EP300, EPAS1, HDAC7, MAX, MYC, RETN, SGK1, TGFB1 [Wang]
- HIF1A (Hypoxia-inducible factor 1-alpha) induces transcription of [this gene product] [DoRothEA-A, ExTRI, HTRIdb, KEGG, PAZAR, RegNetwork, TRED, TRRUST, DoRothEA confidence A; PMID 11120745, 15525582, 15620252, 16025159, 17322369, 17426252, 17431122, 17486380, 18097583, 18268343, 19828020, 23661628]
- SP1 (Transcription factor Sp1) induces transcription of [this gene product] [ExTRI, ReMap, SIGNOR, TFactS, DoRothEA confidence D; PMID 10364200, 10556032, 11689000, 16162661, 17872376, 18249093, 9148896]
- TP53 (Cellular tumor antigen p53) represses transcription of [this gene product] [DoRothEA-A, ExTRI, GEREDB, NTNU.Curated, PAZAR, SIGNOR, TRRUST, DoRothEA confidence A; PMID 15059920, 20729871, 21394211, 21862591, 22483234, 27692180]
- SP3 (Transcription factor Sp3) represses transcription of [this gene product] [ExTRI, TFactS; PMID 10556032, 11689000, 14644496]
- AR (Androgen receptor) induces transcription of [this gene product] [ExTRI, HTRIdb, NTNU.Curated; PMID 17426252, 20610535]
- ARNT+HIF1A complex induces transcription of [this gene product] [SIGNOR; PMID 11120745, 27692180]
- ATM (Serine-protein kinase ATM) represses transcription of [this gene product] [TRRUST; PMID 20676049]
- ELK1 (ETS domain-containing protein Elk-1) induces transcription of [this gene product] [ExTRI, NTNU.Curated; PMID 21846717]
- EPAS1 (Endothelial PAS domain-containing protein 1) regulates transcription of [this gene product] [KEGG, PAZAR, ReMap, DoRothEA confidence B; PMID 20061373]
- FOXO3 (Forkhead box protein O3) induces transcription of [this gene product] [ExTRI, NTNU.Curated; PMID 18268343]
- HDAC5 (Histone deacetylase 5) induces transcription of [this gene product] [TRRUST; PMID 22991226]
- MYC (Myc proto-oncogene protein) induces transcription of [this gene product] [GEREDB, KEGG, ReMap, SIGNOR, DoRothEA confidence B; PMID 10823814]
- PPARG (Peroxisome proliferator-activated receptor gamma) induces transcription of [this gene product] [ExTRI, NTNU.Curated; PMID 22028710]
- SRF (Serum response factor) induces transcription of [this gene product] [ExTRI, NTNU.Curated; PMID 21846717]
- STAT6 (Signal transducer and activator of transcription 6) regulates transcription of [this gene product] [PAZAR; PMID 21828071]
- TAF1 (Transcription initiation factor TFIID subunit 1) induces transcription of [this gene product] [ExTRI, NTNU.Curated; PMID 15808844]
- Transcription factors without a cited paper, each induces transcription of [this gene product]: ARNT [KEGG-MEDICUS]
- hsa-miR-1291 targets the mRNA of [this gene product] [miRTarBase; PMID 23889809]
- hsa-miR-22-3p targets the mRNA of [this gene product] [miRTarBase; PMID 25304371]
- Small molecules without a cited paper, each acts on [this gene product]: 444795 [CancerDrugsDB]
- Phosphorylation at Ser490 by ATM [PhosphoSite, REACH; PMID 30799198]
- Binding partners, no direction known: CALR [DIP, HPRD; PMID 8662691]; CANX [DIP, HPRD; PMID 8662691]; COPS6 [HPRD, SPIKE; PMID 16169070]; GAPDH [HPRD, SPIKE; PMID 2394733, 16713569]; GIPC1 [HPRD, Lit-BM-17; PMID 10198040]; HLF [KEGG]; SETD2 [KEGG]; TXNIP [BioGRID, HINT; PMID 23453806, 34478732, 36890792]; UBE2I [HINT, HPRD, SPIKE; PMID 10655495, 11842083, 16713569]

Intercellular roles and location: cell surface, extracellular, intracellular, plasma membrane, plasma membrane transmembrane, receptor, transmembrane, transporter
SIGNOR pathways: Glycolysis and Gluconeogenesis
NetPath pathways: Interleukin-3 (IL-3); Thyroid-stimulating hormone (TSH)

Target: SLC2A1
Identifier: P11166
Protein name: Solute carrier family 2, facilitated glucose transporter member 1